6-Chloro-D-tryptophan
KEGG compound C21867

Properties
Formula: C11H11ClN2O2
Exact mass: 238.0509
Mol weight: 238.67

Reactions
D-Tryptophan + FADH2 + Cl- + Oxygen + H+ <=> 6-Chloro-D-tryptophan + FAD + 2 H2O (R12033, EC 1.14.19.59)

Cross-references
CAS: 56632-86-1
